Ligand: wry
Organism: Drosophila melanogaster

Receptors in cell-cell communication lists:
- N (Neurogenic locus Notch protein): listed by FlyPhoneDB, FlyPhoneDB2; NOTCH signaling pathway; high rank; annotation